Relations of Homo sapiens 4-(2-amino-3-hydroxyphenyl)-2,4-dioxobutanoic acid in Recon X, through Pathway Commons
Pathway Commons derived these pairs by rule from the database's reactions. Any PMIDs belong to those reactions, and may not test the pair.

4-(2-amino-3-hydroxyphenyl)-2,4-dioxobutanoic acid is produced from 2-oxoglutarate(2-) [PMID 13357462]; 3-hydroxy-L-kynurenine [PMID 13357462]; xanthurenate [PMID 6027578, 18124509].
4-(2-amino-3-hydroxyphenyl)-2,4-dioxobutanoic acid is used to produce xanthurenate [PMID 6027578, 18124509].